TICAM1 (toll-like receptor adaptor molecule 1)
Signalling relations curated in SPIKE. Organism: Homo sapiens.

Member of: Viral dsRNA:TLR3:TRIF complex (complex); TRIF:TRAM:activated TLR4 (complex)
Upstream: TICAM2 activates (+) TICAM1 by physical interaction [Kawai 2006, PMID 16410796]
Upstream: TLR3 activates (+) TICAM1 by physical interaction [Kawai 2006, PMID 16410796]
Downstream: TICAM1 activates (+) RIPK1 by physical interaction [Kawai 2006, PMID 16410796]
Downstream: TICAM1 activates (+) TBK1 by physical interaction [Kawai 2006, PMID 16410796]
Downstream: TICAM1 activates (+) IKBKE by physical interaction [Kawai 2006, PMID 16410796]
Downstream: TICAM1 activates (+) TRAF6 by physical interaction [Kawai 2006, PMID 16410796]
Interacts with: TICAM2 (Y2H) [PMID 12721283, 17145710]; PIAS4 [PMID 15251447]; TNFAIP3 (IP) [PMID 15474016]